MNXR194550: reaction in the MetaNetX namespace

Reaction: L-leucine + 4-(2-aminophenyl)-2,4-dioxobutanoate = 4-methyl-2-oxopentanoate + L-kynurenine
Mass and charge balanced.

The same reaction in each source database:
- Rhea 66072: 4-methyl-2-oxopentanoate + L-kynurenine = 4-(2-aminophenyl)-2,4-dioxobutanoate + L-leucine
